L-arginine degradation via ADI pathway in Latilactobacillus sakei subsp. sakei (strain 23K) (Lactobacillus sakei subsp. sakei)

Class: Amino-acid degradation

Sub-pathway: carbamoyl phosphate from L-arginine
Step 1 of 2: Arginine deiminase, gene arcA (LCA_0370), UniProt Q38YQ6, EC 3.5.3.6
  L-arginine + H2O = L-citrulline + NH4(+) [RHEA:19597]
  Location: Cytoplasm
  Evidence for the pathway: by sequence model
